# GPC6
Type: protein
Organism: Homo sapiens
Identifier: Q9Y625
Protein name: Glypican-6

Curated causal relations that act on it:
- NFATC1 (Nuclear factor of activated T-cells, cytoplasmic 1) increases the expression of GPC6 by transcriptional regulation.
  Evidence (PMID 21871017; Homo sapiens, breast cancer cell): NFAT transcriptionally regulates GPC6 induction in breast cancer cells and binds to three regulatory elements in the GPC6 proximal promoter. Expression of GPC6 in response to NFAT signalling promotes invasive migration, whereas GPC6 silencing with shRNA (small-hairpin RNA) potently blocks this phenotype.
- NFATC2 (Nuclear factor of activated T-cells, cytoplasmic 2) increases the expression of GPC6 by transcriptional regulation.
  Evidence (PMID 21871017; Homo sapiens, breast cancer cell): NFAT transcriptionally regulates GPC6 induction in breast cancer cells and binds to three regulatory elements in the GPC6 proximal promoter. Expression of GPC6 in response to NFAT signalling promotes invasive migration, whereas GPC6 silencing with shRNA (small-hairpin RNA) potently blocks this phenotype.
- NFATC3 (Nuclear factor of activated T-cells, cytoplasmic 3) increases the expression of GPC6 by transcriptional regulation.
  Evidence (PMID 21871017; Homo sapiens, breast cancer cell): NFAT transcriptionally regulates GPC6 induction in breast cancer cells and binds to three regulatory elements in the GPC6 proximal promoter. Expression of GPC6 in response to NFAT signalling promotes invasive migration, whereas GPC6 silencing with shRNA (small-hairpin RNA) potently blocks this phenotype.
- NFATC4 (Nuclear factor of activated T-cells, cytoplasmic 4) increases the expression of GPC6 by transcriptional regulation.
  Evidence (PMID 21871017; Homo sapiens, breast cancer cell): NFAT transcriptionally regulates GPC6 induction in breast cancer cells and binds to three regulatory elements in the GPC6 proximal promoter. Expression of GPC6 in response to NFAT signalling promotes invasive migration, whereas GPC6 silencing with shRNA (small-hairpin RNA) potently blocks this phenotype.